Caption: (A) A subnetwork that illustrates the effect of homocystinuria on the metabolism and transport of methionine. Circular nodes represent metabolites and edges represent biochemical reactions. For simplicity, only abbreviations of metabolite names and enzyme E.C (Enzyme Commission) numbers are specified (explicit names are given in ). Metabolites marked in green participate in other reactions that are not presented here for simplicity. Homocystinuria is caused by a dysfunctional CBS, and hypermethioninemia is caused by dysfunctional AHCY. (B) Prediction of concentration changes of the boundary metabolite methionine in homocystinuria and S-adenosylhomocysteine hydrolase deficiency based on interval comparison of its exchange reaction's flux. In both cases, inferring the elevated concentration of methionine simply based on the network topology is impossible, due to the cyclic methionine salvage pathway (involving reaction 4.1.1.50), which (though topologically plausible) cannot affect methionine concentration due to mass-balance constraints.
Paper: Predicting metabolic biomarkers of human inborn errors of metabolism. Tomer Shlomi, et al. Mol Syst Biol. 2009;5:263-263. PMC2683725, F3
Pathway figure: A subnetwork that illustrates the effect of homocystinuria on the metabolism and transport of methionine
